Ortholog: octopamine receptor beta
KEGG ortholog K22790
Symbol: Octbeta

## Functional classification
- KEGG Orthology (KO) > Brite Hierarchies > Protein families: signaling and cellular processes > G protein-coupled receptors
- G protein-coupled receptors > Rhodopsin family > Biogenic amine > Octopamine and tryamine

## Genes in model organisms
- Drosophila melanogaster (fruit fly): Octbeta2R, Octbeta3R, Octbeta1R

## Cross-references
- GO: 0004989

## References
- Maqueira B et al. Identification and characterization of a novel family of Drosophila beta-adrenergic-like octopamine G-protein coupled receptors. J Neurochem 94:547-60 (2005) PMID:15998303
